Reaction: an N-terminal L-phenylalanyl-[type IV prepilin] (MNXM16750) + Peptides (MNXM588971) = a type IV prepilin (MNXM22298)
Not balanced or not checked.
Compounds:
- an N-terminal L-phenylalanyl-[type IV prepilin] (MNXM16750; metacycM:Cleaved-Type-IV-Prepillins), C9H11NO*, charge 1, SMILES [*]C(=O)[C@@H]([NH3+])CC1=CC=CC=C1
- Peptides (MNXM588971; seedM:cpd27839), *, charge 0, SMILES [*]
- a type IV prepilin (MNXM22298; metacycM:type-IV-prepillin), C11H12N2O2*2, charge 0, SMILES [*]NCC(=O)N[C@@H](CC1=CC=CC=C1)C([*])=O

The same reaction in each source database:
- ModelSEED: type-IV-prepillin = Cleaved-Type-IV-Prepillins + Peptides

Names: prepilin peptidase; 3.4.23.43-RXN.c; 3.4.23.43-RXN.p
EC numbers: 3.4.23.43 (prepilin peptidase)
Source identifiers: ModelSEED rxn18140, ModelSEED rxn18141
MetaNetX MNXR174478
